Curated chemical-gene interactions, Comparative Toxicogenomics Database (part 29 of 37)
Organism: Homo sapiens

- [NOG protein co-treated with the compound co-treated with dorsomorphin co-treated with 4-(5-benzo(1,3)dioxol-5-yl-4-pyridin-2-yl-1H-imidazol-2-yl)benzamide] results in decreased expression of ZSCAN31 mRNA (PMID 27188386)
- [NOG protein co-treated with the compound co-treated with dorsomorphin co-treated with 4-(5-benzo(1,3)dioxol-5-yl-4-pyridin-2-yl-1H-imidazol-2-yl)benzamide] results in decreased expression of ZSCAN9 mRNA (PMID 27188386)
- [NOG protein co-treated with the compound co-treated with dorsomorphin co-treated with 4-(5-benzo(1,3)dioxol-5-yl-4-pyridin-2-yl-1H-imidazol-2-yl)benzamide] results in decreased expression of ZXDC mRNA (PMID 27188386)
- [NOG protein co-treated with the compound co-treated with dorsomorphin co-treated with 4-(5-benzo(1,3)dioxol-5-yl-4-pyridin-2-yl-1H-imidazol-2-yl)benzamide] results in increased expression of NOP16 mRNA (PMID 27188386)
- [NOG protein co-treated with the compound co-treated with dorsomorphin co-treated with 4-(5-benzo(1,3)dioxol-5-yl-4-pyridin-2-yl-1H-imidazol-2-yl)benzamide] results in increased expression of NPAS3 mRNA (PMID 27188386)
- [NOG protein co-treated with the compound co-treated with dorsomorphin co-treated with 4-(5-benzo(1,3)dioxol-5-yl-4-pyridin-2-yl-1H-imidazol-2-yl)benzamide] results in increased expression of NPFFR2 mRNA (PMID 27188386)
- [NOG protein co-treated with the compound co-treated with dorsomorphin co-treated with 4-(5-benzo(1,3)dioxol-5-yl-4-pyridin-2-yl-1H-imidazol-2-yl)benzamide] results in increased expression of NPL mRNA (PMID 27188386)
- [NOG protein co-treated with the compound co-treated with dorsomorphin co-treated with 4-(5-benzo(1,3)dioxol-5-yl-4-pyridin-2-yl-1H-imidazol-2-yl)benzamide] results in increased expression of NPNT mRNA (PMID 27188386)
- [NOG protein co-treated with the compound co-treated with dorsomorphin co-treated with 4-(5-benzo(1,3)dioxol-5-yl-4-pyridin-2-yl-1H-imidazol-2-yl)benzamide] results in increased expression of NPPB mRNA (PMID 27188386)
- [NOG protein co-treated with the compound co-treated with dorsomorphin co-treated with 4-(5-benzo(1,3)dioxol-5-yl-4-pyridin-2-yl-1H-imidazol-2-yl)benzamide] results in increased expression of NPR3 mRNA (PMID 27188386)
- [NOG protein co-treated with the compound co-treated with dorsomorphin co-treated with 4-(5-benzo(1,3)dioxol-5-yl-4-pyridin-2-yl-1H-imidazol-2-yl)benzamide] results in increased expression of NPTX2 mRNA (PMID 27188386)
- [NOG protein co-treated with the compound co-treated with dorsomorphin co-treated with 4-(5-benzo(1,3)dioxol-5-yl-4-pyridin-2-yl-1H-imidazol-2-yl)benzamide] results in increased expression of NPY1R mRNA (PMID 27188386)
- [NOG protein co-treated with the compound co-treated with dorsomorphin co-treated with 4-(5-benzo(1,3)dioxol-5-yl-4-pyridin-2-yl-1H-imidazol-2-yl)benzamide] results in increased expression of NPY mRNA (PMID 27188386)
- [NOG protein co-treated with the compound co-treated with dorsomorphin co-treated with 4-(5-benzo(1,3)dioxol-5-yl-4-pyridin-2-yl-1H-imidazol-2-yl)benzamide] results in increased expression of NQO1 mRNA (PMID 27188386)
- [NOG protein co-treated with the compound co-treated with dorsomorphin co-treated with 4-(5-benzo(1,3)dioxol-5-yl-4-pyridin-2-yl-1H-imidazol-2-yl)benzamide] results in increased expression of NQO2 mRNA (PMID 27188386)
- [NOG protein co-treated with the compound co-treated with dorsomorphin co-treated with 4-(5-benzo(1,3)dioxol-5-yl-4-pyridin-2-yl-1H-imidazol-2-yl)benzamide] results in increased expression of NR2F1 mRNA (PMID 27188386)
- [NOG protein co-treated with the compound co-treated with dorsomorphin co-treated with 4-(5-benzo(1,3)dioxol-5-yl-4-pyridin-2-yl-1H-imidazol-2-yl)benzamide] results in increased expression of NR3C1 mRNA (PMID 27188386)
- [NOG protein co-treated with the compound co-treated with dorsomorphin co-treated with 4-(5-benzo(1,3)dioxol-5-yl-4-pyridin-2-yl-1H-imidazol-2-yl)benzamide] results in increased expression of NR3C2 mRNA (PMID 27188386)
- [NOG protein co-treated with the compound co-treated with dorsomorphin co-treated with 4-(5-benzo(1,3)dioxol-5-yl-4-pyridin-2-yl-1H-imidazol-2-yl)benzamide] results in increased expression of NR4A2 mRNA (PMID 27188386)
- [NOG protein co-treated with the compound co-treated with dorsomorphin co-treated with 4-(5-benzo(1,3)dioxol-5-yl-4-pyridin-2-yl-1H-imidazol-2-yl)benzamide] results in increased expression of NR4A3 mRNA (PMID 27188386)
- [NOG protein co-treated with the compound co-treated with dorsomorphin co-treated with 4-(5-benzo(1,3)dioxol-5-yl-4-pyridin-2-yl-1H-imidazol-2-yl)benzamide] results in increased expression of NRG3 mRNA (PMID 27188386)
- [NOG protein co-treated with the compound co-treated with dorsomorphin co-treated with 4-(5-benzo(1,3)dioxol-5-yl-4-pyridin-2-yl-1H-imidazol-2-yl)benzamide] results in increased expression of NRGN mRNA (PMID 27188386)
- [NOG protein co-treated with the compound co-treated with dorsomorphin co-treated with 4-(5-benzo(1,3)dioxol-5-yl-4-pyridin-2-yl-1H-imidazol-2-yl)benzamide] results in increased expression of NRIP1 mRNA (PMID 27188386)
- [NOG protein co-treated with the compound co-treated with dorsomorphin co-treated with 4-(5-benzo(1,3)dioxol-5-yl-4-pyridin-2-yl-1H-imidazol-2-yl)benzamide] results in increased expression of NRK mRNA (PMID 27188386)
- [NOG protein co-treated with the compound co-treated with dorsomorphin co-treated with 4-(5-benzo(1,3)dioxol-5-yl-4-pyridin-2-yl-1H-imidazol-2-yl)benzamide] results in increased expression of NRP1 mRNA (PMID 27188386)
- [NOG protein co-treated with the compound co-treated with dorsomorphin co-treated with 4-(5-benzo(1,3)dioxol-5-yl-4-pyridin-2-yl-1H-imidazol-2-yl)benzamide] results in increased expression of NRP2 mRNA (PMID 27188386)
- [NOG protein co-treated with the compound co-treated with dorsomorphin co-treated with 4-(5-benzo(1,3)dioxol-5-yl-4-pyridin-2-yl-1H-imidazol-2-yl)benzamide] results in increased expression of NRXN1 mRNA (PMID 27188386)
- [NOG protein co-treated with the compound co-treated with dorsomorphin co-treated with 4-(5-benzo(1,3)dioxol-5-yl-4-pyridin-2-yl-1H-imidazol-2-yl)benzamide] results in increased expression of NSG1 mRNA (PMID 27188386)
- [NOG protein co-treated with the compound co-treated with dorsomorphin co-treated with 4-(5-benzo(1,3)dioxol-5-yl-4-pyridin-2-yl-1H-imidazol-2-yl)benzamide] results in increased expression of NTM mRNA (PMID 27188386)
- [NOG protein co-treated with the compound co-treated with dorsomorphin co-treated with 4-(5-benzo(1,3)dioxol-5-yl-4-pyridin-2-yl-1H-imidazol-2-yl)benzamide] results in increased expression of NTNG2 mRNA (PMID 27188386)
- [NOG protein co-treated with the compound co-treated with dorsomorphin co-treated with 4-(5-benzo(1,3)dioxol-5-yl-4-pyridin-2-yl-1H-imidazol-2-yl)benzamide] results in increased expression of NTRK1 mRNA (PMID 27188386)
- [NOG protein co-treated with the compound co-treated with dorsomorphin co-treated with 4-(5-benzo(1,3)dioxol-5-yl-4-pyridin-2-yl-1H-imidazol-2-yl)benzamide] results in increased expression of NTRK2 mRNA (PMID 27188386)
- [NOG protein co-treated with the compound co-treated with dorsomorphin co-treated with 4-(5-benzo(1,3)dioxol-5-yl-4-pyridin-2-yl-1H-imidazol-2-yl)benzamide] results in increased expression of NTS mRNA (PMID 27188386)
- [NOG protein co-treated with the compound co-treated with dorsomorphin co-treated with 4-(5-benzo(1,3)dioxol-5-yl-4-pyridin-2-yl-1H-imidazol-2-yl)benzamide] results in increased expression of NUDT11 mRNA (PMID 27188386)
- [NOG protein co-treated with the compound co-treated with dorsomorphin co-treated with 4-(5-benzo(1,3)dioxol-5-yl-4-pyridin-2-yl-1H-imidazol-2-yl)benzamide] results in increased expression of NUP160 mRNA (PMID 27188386)
- [NOG protein co-treated with the compound co-treated with dorsomorphin co-treated with 4-(5-benzo(1,3)dioxol-5-yl-4-pyridin-2-yl-1H-imidazol-2-yl)benzamide] results in increased expression of NUP62CL mRNA (PMID 27188386)
- [NOG protein co-treated with the compound co-treated with dorsomorphin co-treated with 4-(5-benzo(1,3)dioxol-5-yl-4-pyridin-2-yl-1H-imidazol-2-yl)benzamide] results in increased expression of NWD2 mRNA (PMID 27188386)
- [NOG protein co-treated with the compound co-treated with dorsomorphin co-treated with 4-(5-benzo(1,3)dioxol-5-yl-4-pyridin-2-yl-1H-imidazol-2-yl)benzamide] results in increased expression of NXPH2 mRNA (PMID 27188386)
- [NOG protein co-treated with the compound co-treated with dorsomorphin co-treated with 4-(5-benzo(1,3)dioxol-5-yl-4-pyridin-2-yl-1H-imidazol-2-yl)benzamide] results in increased expression of OAF mRNA (PMID 27188386)
- [NOG protein co-treated with the compound co-treated with dorsomorphin co-treated with 4-(5-benzo(1,3)dioxol-5-yl-4-pyridin-2-yl-1H-imidazol-2-yl)benzamide] results in increased expression of OAT mRNA (PMID 27188386)
- [NOG protein co-treated with the compound co-treated with dorsomorphin co-treated with 4-(5-benzo(1,3)dioxol-5-yl-4-pyridin-2-yl-1H-imidazol-2-yl)benzamide] results in increased expression of OGDHL mRNA (PMID 27188386)
- [NOG protein co-treated with the compound co-treated with dorsomorphin co-treated with 4-(5-benzo(1,3)dioxol-5-yl-4-pyridin-2-yl-1H-imidazol-2-yl)benzamide] results in increased expression of OLFM1 mRNA (PMID 27188386)
- [NOG protein co-treated with the compound co-treated with dorsomorphin co-treated with 4-(5-benzo(1,3)dioxol-5-yl-4-pyridin-2-yl-1H-imidazol-2-yl)benzamide] results in increased expression of OLFML1 mRNA (PMID 27188386)
- [NOG protein co-treated with the compound co-treated with dorsomorphin co-treated with 4-(5-benzo(1,3)dioxol-5-yl-4-pyridin-2-yl-1H-imidazol-2-yl)benzamide] results in increased expression of OLFML2A mRNA (PMID 27188386)
- [NOG protein co-treated with the compound co-treated with dorsomorphin co-treated with 4-(5-benzo(1,3)dioxol-5-yl-4-pyridin-2-yl-1H-imidazol-2-yl)benzamide] results in increased expression of OLFML3 mRNA (PMID 27188386)
- [NOG protein co-treated with the compound co-treated with dorsomorphin co-treated with 4-(5-benzo(1,3)dioxol-5-yl-4-pyridin-2-yl-1H-imidazol-2-yl)benzamide] results in increased expression of OLIG3 mRNA (PMID 27188386)
- [NOG protein co-treated with the compound co-treated with dorsomorphin co-treated with 4-(5-benzo(1,3)dioxol-5-yl-4-pyridin-2-yl-1H-imidazol-2-yl)benzamide] results in increased expression of OMA1 mRNA (PMID 27188386)
- [NOG protein co-treated with the compound co-treated with dorsomorphin co-treated with 4-(5-benzo(1,3)dioxol-5-yl-4-pyridin-2-yl-1H-imidazol-2-yl)benzamide] results in increased expression of ONECUT2 mRNA (PMID 27188386)
- [NOG protein co-treated with the compound co-treated with dorsomorphin co-treated with 4-(5-benzo(1,3)dioxol-5-yl-4-pyridin-2-yl-1H-imidazol-2-yl)benzamide] results in increased expression of OPCML mRNA (PMID 27188386)
- [NOG protein co-treated with the compound co-treated with dorsomorphin co-treated with 4-(5-benzo(1,3)dioxol-5-yl-4-pyridin-2-yl-1H-imidazol-2-yl)benzamide] results in increased expression of OPRK1 mRNA (PMID 27188386)
- [NOG protein co-treated with the compound co-treated with dorsomorphin co-treated with 4-(5-benzo(1,3)dioxol-5-yl-4-pyridin-2-yl-1H-imidazol-2-yl)benzamide] results in increased expression of OSBPL10 mRNA (PMID 27188386)
- [NOG protein co-treated with the compound co-treated with dorsomorphin co-treated with 4-(5-benzo(1,3)dioxol-5-yl-4-pyridin-2-yl-1H-imidazol-2-yl)benzamide] results in increased expression of OSBPL3 mRNA (PMID 27188386)
- [NOG protein co-treated with the compound co-treated with dorsomorphin co-treated with 4-(5-benzo(1,3)dioxol-5-yl-4-pyridin-2-yl-1H-imidazol-2-yl)benzamide] results in increased expression of OSTF1 mRNA (PMID 27188386)
- [NOG protein co-treated with the compound co-treated with dorsomorphin co-treated with 4-(5-benzo(1,3)dioxol-5-yl-4-pyridin-2-yl-1H-imidazol-2-yl)benzamide] results in increased expression of OTOGL mRNA (PMID 27188386)
- [NOG protein co-treated with the compound co-treated with dorsomorphin co-treated with 4-(5-benzo(1,3)dioxol-5-yl-4-pyridin-2-yl-1H-imidazol-2-yl)benzamide] results in increased expression of OTULINL mRNA (PMID 27188386)
- [NOG protein co-treated with the compound co-treated with dorsomorphin co-treated with 4-(5-benzo(1,3)dioxol-5-yl-4-pyridin-2-yl-1H-imidazol-2-yl)benzamide] results in increased expression of OVOL1 mRNA (PMID 27188386)
- [NOG protein co-treated with the compound co-treated with dorsomorphin co-treated with 4-(5-benzo(1,3)dioxol-5-yl-4-pyridin-2-yl-1H-imidazol-2-yl)benzamide] results in increased expression of P2RY1 mRNA (PMID 27188386)
- [NOG protein co-treated with the compound co-treated with dorsomorphin co-treated with 4-(5-benzo(1,3)dioxol-5-yl-4-pyridin-2-yl-1H-imidazol-2-yl)benzamide] results in increased expression of P4HA2 mRNA (PMID 27188386)
- [NOG protein co-treated with the compound co-treated with dorsomorphin co-treated with 4-(5-benzo(1,3)dioxol-5-yl-4-pyridin-2-yl-1H-imidazol-2-yl)benzamide] results in increased expression of PABPC4L mRNA (PMID 27188386)
- [NOG protein co-treated with the compound co-treated with dorsomorphin co-treated with 4-(5-benzo(1,3)dioxol-5-yl-4-pyridin-2-yl-1H-imidazol-2-yl)benzamide] results in increased expression of PABPC5 mRNA (PMID 27188386)
- [NOG protein co-treated with the compound co-treated with dorsomorphin co-treated with 4-(5-benzo(1,3)dioxol-5-yl-4-pyridin-2-yl-1H-imidazol-2-yl)benzamide] results in increased expression of PADI2 mRNA (PMID 27188386)
- [NOG protein co-treated with the compound co-treated with dorsomorphin co-treated with 4-(5-benzo(1,3)dioxol-5-yl-4-pyridin-2-yl-1H-imidazol-2-yl)benzamide] results in increased expression of PAG1 mRNA (PMID 27188386)
- [NOG protein co-treated with the compound co-treated with dorsomorphin co-treated with 4-(5-benzo(1,3)dioxol-5-yl-4-pyridin-2-yl-1H-imidazol-2-yl)benzamide] results in increased expression of PAIP2B mRNA (PMID 27188386)
- [NOG protein co-treated with the compound co-treated with dorsomorphin co-treated with 4-(5-benzo(1,3)dioxol-5-yl-4-pyridin-2-yl-1H-imidazol-2-yl)benzamide] results in increased expression of PAK1 mRNA (PMID 27188386)
- [NOG protein co-treated with the compound co-treated with dorsomorphin co-treated with 4-(5-benzo(1,3)dioxol-5-yl-4-pyridin-2-yl-1H-imidazol-2-yl)benzamide] results in increased expression of PAK5 mRNA (PMID 27188386)
- [NOG protein co-treated with the compound co-treated with dorsomorphin co-treated with 4-(5-benzo(1,3)dioxol-5-yl-4-pyridin-2-yl-1H-imidazol-2-yl)benzamide] results in increased expression of PAK6 mRNA (PMID 27188386)
- [NOG protein co-treated with the compound co-treated with dorsomorphin co-treated with 4-(5-benzo(1,3)dioxol-5-yl-4-pyridin-2-yl-1H-imidazol-2-yl)benzamide] results in increased expression of PALM2AKAP2 mRNA (PMID 27188386)
- [NOG protein co-treated with the compound co-treated with dorsomorphin co-treated with 4-(5-benzo(1,3)dioxol-5-yl-4-pyridin-2-yl-1H-imidazol-2-yl)benzamide] results in increased expression of PALM3 mRNA (PMID 27188386)
- [NOG protein co-treated with the compound co-treated with dorsomorphin co-treated with 4-(5-benzo(1,3)dioxol-5-yl-4-pyridin-2-yl-1H-imidazol-2-yl)benzamide] results in increased expression of PAQR5 mRNA (PMID 27188386)
- [NOG protein co-treated with the compound co-treated with dorsomorphin co-treated with 4-(5-benzo(1,3)dioxol-5-yl-4-pyridin-2-yl-1H-imidazol-2-yl)benzamide] results in increased expression of PARM1 mRNA (PMID 27188386)
- [NOG protein co-treated with the compound co-treated with dorsomorphin co-treated with 4-(5-benzo(1,3)dioxol-5-yl-4-pyridin-2-yl-1H-imidazol-2-yl)benzamide] results in increased expression of PATJ mRNA (PMID 27188386)
- [NOG protein co-treated with the compound co-treated with dorsomorphin co-treated with 4-(5-benzo(1,3)dioxol-5-yl-4-pyridin-2-yl-1H-imidazol-2-yl)benzamide] results in increased expression of PAX1 mRNA (PMID 27188386)
- [NOG protein co-treated with the compound co-treated with dorsomorphin co-treated with 4-(5-benzo(1,3)dioxol-5-yl-4-pyridin-2-yl-1H-imidazol-2-yl)benzamide] results in increased expression of PAX3 mRNA (PMID 27188386)
- [NOG protein co-treated with the compound co-treated with dorsomorphin co-treated with 4-(5-benzo(1,3)dioxol-5-yl-4-pyridin-2-yl-1H-imidazol-2-yl)benzamide] results in increased expression of PAX7 mRNA (PMID 27188386)
- [NOG protein co-treated with the compound co-treated with dorsomorphin co-treated with 4-(5-benzo(1,3)dioxol-5-yl-4-pyridin-2-yl-1H-imidazol-2-yl)benzamide] results in increased expression of PBK mRNA (PMID 27188386)
- [NOG protein co-treated with the compound co-treated with dorsomorphin co-treated with 4-(5-benzo(1,3)dioxol-5-yl-4-pyridin-2-yl-1H-imidazol-2-yl)benzamide] results in increased expression of PCDH10 mRNA (PMID 27188386)
- [NOG protein co-treated with the compound co-treated with dorsomorphin co-treated with 4-(5-benzo(1,3)dioxol-5-yl-4-pyridin-2-yl-1H-imidazol-2-yl)benzamide] results in increased expression of PCDH19 mRNA (PMID 27188386)
- [NOG protein co-treated with the compound co-treated with dorsomorphin co-treated with 4-(5-benzo(1,3)dioxol-5-yl-4-pyridin-2-yl-1H-imidazol-2-yl)benzamide] results in increased expression of PCDH20 mRNA (PMID 27188386)
- [NOG protein co-treated with the compound co-treated with dorsomorphin co-treated with 4-(5-benzo(1,3)dioxol-5-yl-4-pyridin-2-yl-1H-imidazol-2-yl)benzamide] results in increased expression of PCDH7 mRNA (PMID 27188386)
- [NOG protein co-treated with the compound co-treated with dorsomorphin co-treated with 4-(5-benzo(1,3)dioxol-5-yl-4-pyridin-2-yl-1H-imidazol-2-yl)benzamide] results in increased expression of PCDH9 mRNA (PMID 27188386)
- [NOG protein co-treated with the compound co-treated with dorsomorphin co-treated with 4-(5-benzo(1,3)dioxol-5-yl-4-pyridin-2-yl-1H-imidazol-2-yl)benzamide] results in increased expression of PCGF5 mRNA (PMID 27188386)
- [NOG protein co-treated with the compound co-treated with dorsomorphin co-treated with 4-(5-benzo(1,3)dioxol-5-yl-4-pyridin-2-yl-1H-imidazol-2-yl)benzamide] results in increased expression of PCIF1 mRNA (PMID 27188386)
- [NOG protein co-treated with the compound co-treated with dorsomorphin co-treated with 4-(5-benzo(1,3)dioxol-5-yl-4-pyridin-2-yl-1H-imidazol-2-yl)benzamide] results in increased expression of PCLAF mRNA (PMID 27188386)
- [NOG protein co-treated with the compound co-treated with dorsomorphin co-treated with 4-(5-benzo(1,3)dioxol-5-yl-4-pyridin-2-yl-1H-imidazol-2-yl)benzamide] results in increased expression of PCLO mRNA (PMID 27188386)
- [NOG protein co-treated with the compound co-treated with dorsomorphin co-treated with 4-(5-benzo(1,3)dioxol-5-yl-4-pyridin-2-yl-1H-imidazol-2-yl)benzamide] results in increased expression of PCOLCE mRNA (PMID 27188386)
- [NOG protein co-treated with the compound co-treated with dorsomorphin co-treated with 4-(5-benzo(1,3)dioxol-5-yl-4-pyridin-2-yl-1H-imidazol-2-yl)benzamide] results in increased expression of PCP4L1 mRNA (PMID 27188386)
- [NOG protein co-treated with the compound co-treated with dorsomorphin co-treated with 4-(5-benzo(1,3)dioxol-5-yl-4-pyridin-2-yl-1H-imidazol-2-yl)benzamide] results in increased expression of PCSK6 mRNA (PMID 27188386)
- [NOG protein co-treated with the compound co-treated with dorsomorphin co-treated with 4-(5-benzo(1,3)dioxol-5-yl-4-pyridin-2-yl-1H-imidazol-2-yl)benzamide] results in increased expression of PCYT1B mRNA (PMID 27188386)
- [NOG protein co-treated with the compound co-treated with dorsomorphin co-treated with 4-(5-benzo(1,3)dioxol-5-yl-4-pyridin-2-yl-1H-imidazol-2-yl)benzamide] results in increased expression of PDE11A mRNA (PMID 27188386)
- [NOG protein co-treated with the compound co-treated with dorsomorphin co-treated with 4-(5-benzo(1,3)dioxol-5-yl-4-pyridin-2-yl-1H-imidazol-2-yl)benzamide] results in increased expression of PDE12 mRNA (PMID 27188386)
- [NOG protein co-treated with the compound co-treated with dorsomorphin co-treated with 4-(5-benzo(1,3)dioxol-5-yl-4-pyridin-2-yl-1H-imidazol-2-yl)benzamide] results in increased expression of PDE3A mRNA (PMID 27188386)
- [NOG protein co-treated with the compound co-treated with dorsomorphin co-treated with 4-(5-benzo(1,3)dioxol-5-yl-4-pyridin-2-yl-1H-imidazol-2-yl)benzamide] results in increased expression of PDE4DIP mRNA (PMID 27188386)
- [NOG protein co-treated with the compound co-treated with dorsomorphin co-treated with 4-(5-benzo(1,3)dioxol-5-yl-4-pyridin-2-yl-1H-imidazol-2-yl)benzamide] results in increased expression of PDE4D mRNA (PMID 27188386)
- [NOG protein co-treated with the compound co-treated with dorsomorphin co-treated with 4-(5-benzo(1,3)dioxol-5-yl-4-pyridin-2-yl-1H-imidazol-2-yl)benzamide] results in increased expression of PDE8A mRNA (PMID 27188386)
- [NOG protein co-treated with the compound co-treated with dorsomorphin co-treated with 4-(5-benzo(1,3)dioxol-5-yl-4-pyridin-2-yl-1H-imidazol-2-yl)benzamide] results in increased expression of PDGFC mRNA (PMID 27188386)
- [NOG protein co-treated with the compound co-treated with dorsomorphin co-treated with 4-(5-benzo(1,3)dioxol-5-yl-4-pyridin-2-yl-1H-imidazol-2-yl)benzamide] results in increased expression of PDGFRA mRNA (PMID 27188386)
- [NOG protein co-treated with the compound co-treated with dorsomorphin co-treated with 4-(5-benzo(1,3)dioxol-5-yl-4-pyridin-2-yl-1H-imidazol-2-yl)benzamide] results in increased expression of PDIA5 mRNA (PMID 27188386)
- [NOG protein co-treated with the compound co-treated with dorsomorphin co-treated with 4-(5-benzo(1,3)dioxol-5-yl-4-pyridin-2-yl-1H-imidazol-2-yl)benzamide] results in increased expression of PDK1 mRNA (PMID 27188386)
- [NOG protein co-treated with the compound co-treated with dorsomorphin co-treated with 4-(5-benzo(1,3)dioxol-5-yl-4-pyridin-2-yl-1H-imidazol-2-yl)benzamide] results in increased expression of PDLIM1 mRNA (PMID 27188386)
- [NOG protein co-treated with the compound co-treated with dorsomorphin co-treated with 4-(5-benzo(1,3)dioxol-5-yl-4-pyridin-2-yl-1H-imidazol-2-yl)benzamide] results in increased expression of PDLIM3 mRNA (PMID 27188386)
- [NOG protein co-treated with the compound co-treated with dorsomorphin co-treated with 4-(5-benzo(1,3)dioxol-5-yl-4-pyridin-2-yl-1H-imidazol-2-yl)benzamide] results in increased expression of PDLIM4 mRNA (PMID 27188386)
- [NOG protein co-treated with the compound co-treated with dorsomorphin co-treated with 4-(5-benzo(1,3)dioxol-5-yl-4-pyridin-2-yl-1H-imidazol-2-yl)benzamide] results in increased expression of PDPN mRNA (PMID 27188386)
- [NOG protein co-treated with the compound co-treated with dorsomorphin co-treated with 4-(5-benzo(1,3)dioxol-5-yl-4-pyridin-2-yl-1H-imidazol-2-yl)benzamide] results in increased expression of PDSS2 mRNA (PMID 27188386)
- [NOG protein co-treated with the compound co-treated with dorsomorphin co-treated with 4-(5-benzo(1,3)dioxol-5-yl-4-pyridin-2-yl-1H-imidazol-2-yl)benzamide] results in increased expression of PDYN mRNA (PMID 27188386)
- [NOG protein co-treated with the compound co-treated with dorsomorphin co-treated with 4-(5-benzo(1,3)dioxol-5-yl-4-pyridin-2-yl-1H-imidazol-2-yl)benzamide] results in increased expression of PEAK1 mRNA (PMID 27188386)
- [NOG protein co-treated with the compound co-treated with dorsomorphin co-treated with 4-(5-benzo(1,3)dioxol-5-yl-4-pyridin-2-yl-1H-imidazol-2-yl)benzamide] results in increased expression of PEAR1 mRNA (PMID 27188386)
- [NOG protein co-treated with the compound co-treated with dorsomorphin co-treated with 4-(5-benzo(1,3)dioxol-5-yl-4-pyridin-2-yl-1H-imidazol-2-yl)benzamide] results in increased expression of PELO mRNA (PMID 27188386)
- [NOG protein co-treated with the compound co-treated with dorsomorphin co-treated with 4-(5-benzo(1,3)dioxol-5-yl-4-pyridin-2-yl-1H-imidazol-2-yl)benzamide] results in increased expression of PENK mRNA (PMID 27188386)
- [NOG protein co-treated with the compound co-treated with dorsomorphin co-treated with 4-(5-benzo(1,3)dioxol-5-yl-4-pyridin-2-yl-1H-imidazol-2-yl)benzamide] results in increased expression of PERP mRNA (PMID 27188386)
- [NOG protein co-treated with the compound co-treated with dorsomorphin co-treated with 4-(5-benzo(1,3)dioxol-5-yl-4-pyridin-2-yl-1H-imidazol-2-yl)benzamide] results in increased expression of PFKP mRNA (PMID 27188386)
- [NOG protein co-treated with the compound co-treated with dorsomorphin co-treated with 4-(5-benzo(1,3)dioxol-5-yl-4-pyridin-2-yl-1H-imidazol-2-yl)benzamide] results in increased expression of PFN2 mRNA (PMID 27188386)
- [NOG protein co-treated with the compound co-treated with dorsomorphin co-treated with 4-(5-benzo(1,3)dioxol-5-yl-4-pyridin-2-yl-1H-imidazol-2-yl)benzamide] results in increased expression of PGBD4 mRNA (PMID 27188386)
- [NOG protein co-treated with the compound co-treated with dorsomorphin co-treated with 4-(5-benzo(1,3)dioxol-5-yl-4-pyridin-2-yl-1H-imidazol-2-yl)benzamide] results in increased expression of PGCKA1 mRNA (PMID 27188386)
- [NOG protein co-treated with the compound co-treated with dorsomorphin co-treated with 4-(5-benzo(1,3)dioxol-5-yl-4-pyridin-2-yl-1H-imidazol-2-yl)benzamide] results in increased expression of PGM1 mRNA (PMID 27188386)
- [NOG protein co-treated with the compound co-treated with dorsomorphin co-treated with 4-(5-benzo(1,3)dioxol-5-yl-4-pyridin-2-yl-1H-imidazol-2-yl)benzamide] results in increased expression of PGM2L1 mRNA (PMID 27188386)
- [NOG protein co-treated with the compound co-treated with dorsomorphin co-treated with 4-(5-benzo(1,3)dioxol-5-yl-4-pyridin-2-yl-1H-imidazol-2-yl)benzamide] results in increased expression of PHACTR3 mRNA (PMID 27188386)
- [NOG protein co-treated with the compound co-treated with dorsomorphin co-treated with 4-(5-benzo(1,3)dioxol-5-yl-4-pyridin-2-yl-1H-imidazol-2-yl)benzamide] results in increased expression of PHLDA1 mRNA (PMID 27188386)
- [NOG protein co-treated with the compound co-treated with dorsomorphin co-treated with 4-(5-benzo(1,3)dioxol-5-yl-4-pyridin-2-yl-1H-imidazol-2-yl)benzamide] results in increased expression of PHLDA2 mRNA (PMID 27188386)
- [NOG protein co-treated with the compound co-treated with dorsomorphin co-treated with 4-(5-benzo(1,3)dioxol-5-yl-4-pyridin-2-yl-1H-imidazol-2-yl)benzamide] results in increased expression of PHLDB2 mRNA (PMID 27188386)
- [NOG protein co-treated with the compound co-treated with dorsomorphin co-treated with 4-(5-benzo(1,3)dioxol-5-yl-4-pyridin-2-yl-1H-imidazol-2-yl)benzamide] results in increased expression of PI15 mRNA (PMID 27188386)
- [NOG protein co-treated with the compound co-treated with dorsomorphin co-treated with 4-(5-benzo(1,3)dioxol-5-yl-4-pyridin-2-yl-1H-imidazol-2-yl)benzamide] results in increased expression of PI4K2B mRNA (PMID 27188386)
- [NOG protein co-treated with the compound co-treated with dorsomorphin co-treated with 4-(5-benzo(1,3)dioxol-5-yl-4-pyridin-2-yl-1H-imidazol-2-yl)benzamide] results in increased expression of PIEZO2 mRNA (PMID 27188386)
- [NOG protein co-treated with the compound co-treated with dorsomorphin co-treated with 4-(5-benzo(1,3)dioxol-5-yl-4-pyridin-2-yl-1H-imidazol-2-yl)benzamide] results in increased expression of PIGH mRNA (PMID 27188386)
- [NOG protein co-treated with the compound co-treated with dorsomorphin co-treated with 4-(5-benzo(1,3)dioxol-5-yl-4-pyridin-2-yl-1H-imidazol-2-yl)benzamide] results in increased expression of PIPOX mRNA (PMID 27188386)
- [NOG protein co-treated with the compound co-treated with dorsomorphin co-treated with 4-(5-benzo(1,3)dioxol-5-yl-4-pyridin-2-yl-1H-imidazol-2-yl)benzamide] results in increased expression of PITPNA mRNA (PMID 27188386)
- [NOG protein co-treated with the compound co-treated with dorsomorphin co-treated with 4-(5-benzo(1,3)dioxol-5-yl-4-pyridin-2-yl-1H-imidazol-2-yl)benzamide] results in increased expression of PITX2 mRNA (PMID 27188386)
- [NOG protein co-treated with the compound co-treated with dorsomorphin co-treated with 4-(5-benzo(1,3)dioxol-5-yl-4-pyridin-2-yl-1H-imidazol-2-yl)benzamide] results in increased expression of PIWIL4 mRNA (PMID 27188386)
- [NOG protein co-treated with the compound co-treated with dorsomorphin co-treated with 4-(5-benzo(1,3)dioxol-5-yl-4-pyridin-2-yl-1H-imidazol-2-yl)benzamide] results in increased expression of PKDCC mRNA (PMID 27188386)
- [NOG protein co-treated with the compound co-treated with dorsomorphin co-treated with 4-(5-benzo(1,3)dioxol-5-yl-4-pyridin-2-yl-1H-imidazol-2-yl)benzamide] results in increased expression of PKIA mRNA (PMID 27188386)
- [NOG protein co-treated with the compound co-treated with dorsomorphin co-treated with 4-(5-benzo(1,3)dioxol-5-yl-4-pyridin-2-yl-1H-imidazol-2-yl)benzamide] results in increased expression of PKM mRNA (PMID 27188386)
- [NOG protein co-treated with the compound co-treated with dorsomorphin co-treated with 4-(5-benzo(1,3)dioxol-5-yl-4-pyridin-2-yl-1H-imidazol-2-yl)benzamide] results in increased expression of PKP2 mRNA (PMID 27188386)
- [NOG protein co-treated with the compound co-treated with dorsomorphin co-treated with 4-(5-benzo(1,3)dioxol-5-yl-4-pyridin-2-yl-1H-imidazol-2-yl)benzamide] results in increased expression of PKP3 mRNA (PMID 27188386)
- [NOG protein co-treated with the compound co-treated with dorsomorphin co-treated with 4-(5-benzo(1,3)dioxol-5-yl-4-pyridin-2-yl-1H-imidazol-2-yl)benzamide] results in increased expression of PLA2G12A mRNA (PMID 27188386)
- [NOG protein co-treated with the compound co-treated with dorsomorphin co-treated with 4-(5-benzo(1,3)dioxol-5-yl-4-pyridin-2-yl-1H-imidazol-2-yl)benzamide] results in increased expression of PLA2G2A mRNA (PMID 27188386)
- [NOG protein co-treated with the compound co-treated with dorsomorphin co-treated with 4-(5-benzo(1,3)dioxol-5-yl-4-pyridin-2-yl-1H-imidazol-2-yl)benzamide] results in increased expression of PLA2G4A mRNA (PMID 27188386)

Compound: Valproic Acid (MeSH D014635)
